Pathway figure: Pathway of type II de novo fatty acid biosynthesis showing key enzymes (boldface) and substrates
Paper: A Type II Pathway for Fatty Acid Biosynthesis Presents Drug Targets in Plasmodium falciparum. Ross F. Waller, et al. Antimicrob Agents Chemother. 2003 Jan;47(1):297-301. PMC148988, F1
Candidate Homo sapiens genes, from OCR of the figure and alias matching: ACACB, MCAT, FAS, ACACA

Caption: Pathway of type II de novo fatty acid biosynthesis showing key enzymes (boldface) and substrates. Enzymes belonging to the FAS complex are indicated by the box. The substrate for FAS, malonyl-CoA, is formed from acetyl-CoA by ACC. Fatty acid elongation consists of rounds of priming ACP with a malonyl moiety followed by condensation, reduction, dehydration, and reduction reactions that add two carbons to the growing acyl chain in each round. The first condensation reaction is catalyzed by FabH, and subsequent condensation reactions are catalyzed by FabB and/or FabF. Enzymes marked with an “X” are targets for inhibitory drugs that are the subjects of this investigation. FabD, malonyl-CoA:ACP transacylase; FabB, FabF, and FabH, β-ketoacyl-ACP synthases I, II, and III, respectively; FabG, β-ketoacyl-ACP reductase; FabZ, β-hydroxyacyl-ACP dehydratase; FabI, enoyl-ACP reductase.
